A molecular map in Homo sapiens.

Steps:
- FANCD2 [Nucleus] => FANCD2 {phosphorylated} [Nucleus] (catalysed by CHEK1 {phosphorylated, active} [Nucleus], ATR {phosphorylated, active} [Nucleus], MRE11*/NBS*/RAD50 (MRE11 {active}:RAD50:NBS1 {phosphorylated at S343}) [Nucleus]; stimulated by NBS1 {phosphorylated at S343} [Nucleus]; Link between cell cycle and activation of Fanconi pathway NBS1 is required for FANCD2 phosphorylation and relocation into the FA core complex:; PMID 18931676, 19686080, 14988723)
- FANCD2 {phosphorylated} [Nucleus] => FANCD2 {ubiquitinated at K561, phosphorylated} [Nucleus] (S phase checkpoint controls and induces FANCD2 monoubiquitusation to start Fanconi and HR; PMID 12239151)
- FANCD2 {ubiquitinated at K561, phosphorylated} [Nucleus] => FANCD2 {phosphorylated} [Nucleus]
- p53 [Nucleus] => p53 {phosphorylated, acetylated, active} [Nucleus] (catalysed by CHEK1 {phosphorylated, active} [Nucleus], HIPK2 {phosphorylated, active} [Nucleus], CHEK2 {phosphorylated, active} [Nucleus], ABL1 {phosphorylated at S465, active} [Nucleus], PCAF [Nucleus], CBP [Nucleus]; modulated by BRCA1 {phosphorylated at S988, phosphorylated at S1387, phosphorylated at S1423, phosphorylated at S1497, phosphorylated at S1524, active} [Nucleus]; PMID 19788416)
- p53 [Nucleus] => (degraded) (catalysed by MDM2 {active} [Nucleus]; inhibited by BRCA1 {phosphorylated at S988, phosphorylated at S1387, phosphorylated at S1423, phosphorylated at S1497, phosphorylated at S1524, active} [Nucleus]; BRCA1 stabilises p53 and causes activation of p53-dependent DNA-repair genes and activation of checkpoint, but no apoptoss:; PMID 12024039, 12496474)
- 14-3-3 gene [Nucleus] => 14-3-3 mRNA [Nucleus] (transcription; catalysed by p53 {phosphorylated, acetylated, active} [Nucleus])
- 14-3-3 mRNA [Nucleus] => 14-3-3 [Nucleus] (translation)
- 14-3-3 [Nucleus] + CDC25C [Nucleus] => CDC25C/14-3-3 (14-3-3:CDC25C {phosphorylated at S191, phosphorylated at S198, phosphorylated at S214}) [Nucleus] (association)
- ATR [Nucleus] => ATR {phosphorylated, active} [Nucleus] (ATR binds stalled fork and phosphorylates CHK1 that activates checkpoint, stops cell cycle; PMID 16332722, 15136767)
- CHEK1 [Nucleus] => CHEK1 {phosphorylated, active} [Nucleus] (catalysed by ATM {phosphorylated at S1981, phosphorylated at S367, phosphorylated at S1893, active} [Nucleus], ATR {phosphorylated, active} [Nucleus], ATR {phosphorylated, active}:ATRIP [Nucleus], TOPBP1:ATRIP:ATR {phosphorylated, active}:RAD17 {phosphorylated}:CLSPN {phosphorylated} [Nucleus]; modulated by BRCA1/CtIP (CTIP {phosphorylated at S372, phosphorylated at T847, phosphorylated at S267, ubiquitinated at BRCA1-dep}:BRCA1 {phosphorylated at S988, phosphorylated at S1387, phosphorylated at S1423, phosphorylated at S1497, phosphorylated at S1524, active}) [Nucleus], BRCA1 {phosphorylated at S988, phosphorylated at S1387, phosphorylated at S1423, phosphorylated at S1497, phosphorylated at S1524, active} [Nucleus]; PMID 15485915)
- MDM2 {active} [Nucleus] => MDM2 {phosphorylated} [Nucleus] (catalysed by ATR {phosphorylated, active} [Nucleus], ATM {phosphorylated at S1981, phosphorylated at S367, phosphorylated at S1893, active} [Nucleus]; PMID 19788416)
- SIAH {active} [Nucleus] => SIAH {phosphorylated} [Nucleus] (catalysed by ATR {phosphorylated, active} [Nucleus], ATM {phosphorylated at S1981, phosphorylated at S367, phosphorylated at S1893, active} [Nucleus])
- CHEK2 [Nucleus] => CHEK2 {phosphorylated, active} [Nucleus] (catalysed by ATM {phosphorylated at S1981, phosphorylated at S367, phosphorylated at S1893, active} [Nucleus], ATR {phosphorylated, active} [Nucleus], ATM/H2AX*/MDC1/MRE11*/NBS*/RAD50 (MRE11:H2AFX {phosphorylated at S139, ubiquitinated}:ATM {phosphorylated at S1981, phosphorylated at S367, phosphorylated at S1893, active}:RAD50:MDC1 {phosphorylated}:NBS1 {phosphorylated at S343}) [Nucleus])
- H2AFX [Nucleus] => H2AFX {phosphorylated at S139} [Nucleus] (catalysed by ATM/MRE11*/NBS*/RAD50 (ATM {phosphorylated at S1981, phosphorylated at S367, phosphorylated at S1893, active}:RAD50:MRE11:NBS1 {phosphorylated at S343}) [Nucleus], ATR {phosphorylated, active} [Nucleus]; PMID 9488723, 19772495, 17303408)
- CTIP [Nucleus] => CTIP {phosphorylated at S372, phosphorylated at T847, phosphorylated at S267} [Nucleus] (catalysed by ATR {phosphorylated, active} [Nucleus], ATM {phosphorylated at S1981, phosphorylated at S367, phosphorylated at S1893, active} [Nucleus]; Phosphorylation by ATM and ATR at T847, S327 Phosphorylation at S327 by ATM and ATR are essential for shift from A_NHEJ to HR Phosphorylation by CDC2(CDK1) in cell cycle dep manner to shift from C_NHEJ ot HR at: Ser 267 This phosphorylation allows resection that initiates HR and blocks binding of Ku70/Ku80 complex that initiates C_NHEJ. (for CDK-dep phosph), BRCA1 and CtIP interactions make shift from A_NHEJ and C_NHEJ toward HR Resected DNA in HR is a positive trigger for amplification of the HR pathway (positive loop): Only when CDKs are fully active, this fully activates HR during S and G2 phases:; PMID 19357644, 15485915, 19490890, 18716619, 20051983, 18511906)
- NBS1 [Nucleus] => NBS1 {phosphorylated at S343} [Nucleus] (catalysed by ATR {phosphorylated, active} [Nucleus]; Phosphorylation of NBS1 by ATR in response to crosslink-activation of S phase checkpoint; PMID 15136767, 14988723)
- ATR {phosphorylated, active} [Nucleus] + ATRIP [Nucleus] => ATR {phosphorylated, active}:ATRIP [Nucleus] (association; DNA with O6-methylguanine adducts, MutSalpha and MutLalpha activate ATR/ATRIP and BER pathways performs the repair: Damaged DNA triggers ATR/ATRIP complex activation; PMID 16713580, 18543256)
- RAD17 [Nucleus] => RAD17 {phosphorylated} [Nucleus] (catalysed by ATR {phosphorylated, active} [Nucleus]; PMID 16885023, 17303408)
- CTBP [Nucleus] => CTBP {phosphorylated at S181, phosphorylated at T179, phosphorylated at S185} [Nucleus] (catalysed by ATR {phosphorylated, active} [Nucleus], ATM {phosphorylated at S1981, phosphorylated at S367, phosphorylated at S1893, active} [Nucleus]; PMID 9858600)
- BRCA1 [Nucleus] => BRCA1 {phosphorylated at S988, phosphorylated at S1387, phosphorylated at S1423, phosphorylated at S1497, phosphorylated at S1524, active} [Nucleus] (catalysed by ATR {phosphorylated, active} [Nucleus], ATM {phosphorylated at S1981, phosphorylated at S367, phosphorylated at S1893, active} [Nucleus], CHEK2 {phosphorylated, active} [Nucleus])
- PARP1 [Nucleus] => PARP1 {phosphorylated} [Nucleus] (catalysed by ATR {phosphorylated, active} [Nucleus], ATM {phosphorylated at S1981, phosphorylated at S367, phosphorylated at S1893, active} [Nucleus])
- PARP2 [Nucleus] => PARP2 {phosphorylated} [Nucleus] (catalysed by ATR {phosphorylated, active} [Nucleus], ATM {phosphorylated at S1981, phosphorylated at S367, phosphorylated at S1893, active} [Nucleus])
- CDC25C [Nucleus] => CDC25C {phosphorylated at S216} [Nucleus] (catalysed by CHEK1 {phosphorylated, active} [Nucleus], CHEK2 {phosphorylated, active} [Nucleus]; Phosphorylation of CDC25A, B or C by CHEK1 and CHEK2 inactivates CDC25, prevents activating de-phosphorylation of CDKs by CDC25 A, B, C and stops cell cycle propagation kegg cell cycle; PMID 20126263, 17568790)
- H2AFX {phosphorylated at S139} [Nucleus] => H2AFX [Nucleus] (catalysed by PP2A [Nucleus]; PMID 16310392)
- H2AFX {phosphorylated at S139} [Nucleus] => H2AFX {phosphorylated at S139, ubiquitinated} [Nucleus] (RNF8:MDC1 complex recruit HR-related proteins by this shifting from C_NHEJ to HR:; PMID 18006705, 18001825, 17303408)
- H2AFX {phosphorylated at S139, ubiquitinated} [Nucleus] + MDC1 {phosphorylated} [Nucleus] => H2AX*/MDC1 (H2AFX {phosphorylated at S139, ubiquitinated}:MDC1 {phosphorylated}) [Nucleus] (association; PMID 17303408, 16377563)
- ATM/MRE11*/NBS*/RAD50 (ATM {phosphorylated at S1981, phosphorylated at S367, phosphorylated at S1893, active}:RAD50:MRE11:NBS1 {phosphorylated at S343}) [Nucleus] + H2AX*/MDC1 (H2AFX {phosphorylated at S139, ubiquitinated}:MDC1 {phosphorylated}) [Nucleus] => ATM/H2AX*/MDC1/MRE11*/NBS*/RAD50 (MRE11:H2AFX {phosphorylated at S139, ubiquitinated}:ATM {phosphorylated at S1981, phosphorylated at S367, phosphorylated at S1893, active}:RAD50:MDC1 {phosphorylated}:NBS1 {phosphorylated at S343}) [Nucleus] (association)
- ATM [Nucleus] => ATM {phosphorylated at S1981, phosphorylated at S367, phosphorylated at S1893, active} [Nucleus] (modulated by MRE11*/NBS*/RAD50 (MRE11 {active}:RAD50:NBS1 {phosphorylated at S343}) [Nucleus], ATM/H2AX*/MDC1/MRE11*/NBS*/RAD50 (MRE11:H2AFX {phosphorylated at S139, ubiquitinated}:ATM {phosphorylated at S1981, phosphorylated at S367, phosphorylated at S1893, active}:RAD50:MDC1 {phosphorylated}:NBS1 {phosphorylated at S343}) [Nucleus], PPP5C [Nucleus]; catalysed by ATM [Nucleus], CDK5 [Nucleus]; Auto-phosphorylation of ATM in response to DNA DSB: Amplification of ATM auto-phosphorylation by the complex ATM:MRNcomplex:H2AX:MDC1CDK5 phosphorylates and activates ATM; PMID 16332722, 17303408, 12556884, 16858402, 19151707)
- G2 phase [Nucleus] => M phase [Nucleus] (several steps; modulated by BRCA2 [Nucleus]; inhibited by BRCA1/CtIP (CTIP {phosphorylated at S372, phosphorylated at T847, phosphorylated at S267, ubiquitinated at BRCA1-dep}:BRCA1 {phosphorylated at S988, phosphorylated at S1387, phosphorylated at S1423, phosphorylated at S1497, phosphorylated at S1524, active}) [Nucleus], CDC2*/CycB*/GADD45A (GADD45A:CDK1:CyclinB1) [Nucleus], ATR {phosphorylated, active}:ATRIP [Nucleus], p73 {phosphorylated at Y99, acetylated, active} [Nucleus], SCC1*/SMC1*/SMC3/STAG (SCC1 {phosphorylated at ATM-dep.}:SMC1 {phosphorylated at S957}:SMC3 {phosphorylated at S1083}:STAG) [Nucleus], ATM/H2AX*/MDC1/MRE11*/NBS*/RAD50 (MRE11:H2AFX {phosphorylated at S139, ubiquitinated}:ATM {phosphorylated at S1981, phosphorylated at S367, phosphorylated at S1893, active}:RAD50:MDC1 {phosphorylated}:NBS1 {phosphorylated at S343}) [Nucleus]; possibly inhibited by HSP90 [Nucleus]; By CycB*/CDC2*: G2/M transition For BRCA2 and FANCD2/FANCDI importance in the cytokinesis and localisation at the spindle and role in the propagation of mitosis: CDC2 has to be phosphorylated fot inhibition of G2 to M propagation (called G2 checkpoint). FANCC activates CDC2 phosphorylation Brca1 ubiquitinates CtIp and in complex they inhibit G2 to M propagation (G2 checkpoint) BRCA1 and FANCJ in complex inhibit G2 to M propagation (called G2 checkpoint). FANCM:FAAP24 complex activated G2 phase checpoint (G2 to M propagation inhibition): ATR kinase activation mediated by MutSalpha and MutLalpha in response to cytotoxic O6-methylguanine adducts. O6-methylguanine adducts recognized by MutSalpha, MutLalpha and BER pathways performs the repair: BER and MMR interaction and G2/M arrest inresponce to o6-meG formation:; PMID 16818604, 15375219, 19686080, 15377654, 15485915, 15242590, 18995830, 16713580, 18543256, 14614141)
- ABL1 [Nucleus] => ABL1 {phosphorylated at S465, active} [Nucleus] (catalysed by ATM {phosphorylated at S1981, phosphorylated at S367, phosphorylated at S1893, active} [Nucleus]; PMID 19788416, 9168117, 11804596)
- ATM {phosphorylated at S1981, phosphorylated at S367, phosphorylated at S1893, active} [Nucleus] + MRE11*/NBS*/RAD50 (MRE11 {active}:RAD50:NBS1 {phosphorylated at S343}) [Nucleus] => ATM/MRE11*/NBS*/RAD50 (ATM {phosphorylated at S1981, phosphorylated at S367, phosphorylated at S1893, active}:RAD50:MRE11:NBS1 {phosphorylated at S343}) [Nucleus] (association; PMID 17303408, 16163361, 15964794)
- MDC1 [Nucleus] => MDC1 {phosphorylated} [Nucleus] (catalysed by ATM {phosphorylated at S1981, phosphorylated at S367, phosphorylated at S1893, active} [Nucleus]; PMID 18006705, 18583988)
- FANCD2 [Nucleus] => FANCD2 {phosphorylated at S222} [Nucleus] (catalysed by ATM {phosphorylated at S1981, phosphorylated at S367, phosphorylated at S1893, active} [Nucleus]; ATM phosphotylates FANCD2 for S-phase checkpoint arrest in responce to IR.; PMID 12086603)
- SCC1*/SMC1*/SMC3/STAG (SCC1:STAG:SMC1:SMC3) [Nucleus] => SCC1*/SMC1*/SMC3/STAG (SCC1 {phosphorylated at ATM-dep.}:SMC1 {phosphorylated at S957}:SMC3 {phosphorylated at S1083}:STAG) [Nucleus] (catalysed by ATM {phosphorylated at S1981, phosphorylated at S367, phosphorylated at S1893, active} [Nucleus])
- p73 [Nucleus] => p73 {phosphorylated at Y99, acetylated, active} [Nucleus] (catalysed by ABL1 {phosphorylated at S465, active} [Nucleus], PCAF [Nucleus]; PMID 19788416)
- YAP1 [Nucleus] => YAP1 {phosphorylated} [Nucleus] (catalysed by ABL1 {phosphorylated at S465, active} [Nucleus]; PMID 19788416)
- p73 {phosphorylated at Y99, acetylated, active} [Nucleus] + YAP1 {phosphorylated} [Nucleus] => YAP1/p73 (p73 {phosphorylated at Y99, active}:YAP1 {phosphorylated}) [Nucleus] (association)
- CTIP {phosphorylated at S372, phosphorylated at T847, phosphorylated at S267} [Nucleus] => CTIP {phosphorylated at S372, phosphorylated at T847, phosphorylated at S267, ubiquitinated at BRCA1-dep} [Nucleus] (catalysed by BRCA1 {phosphorylated at S988, phosphorylated at S1387, phosphorylated at S1423, phosphorylated at S1497, phosphorylated at S1524, active} [Nucleus]; BRCA1 ubiquitinates CtIP that allows propagation through G2 to M checkpoint; PMID 16818604, 19357644)
- CTIP {phosphorylated at S372, phosphorylated at T847, phosphorylated at S267, ubiquitinated at BRCA1-dep} [Nucleus] + BRCA1 {phosphorylated at S988, phosphorylated at S1387, phosphorylated at S1423, phosphorylated at S1497, phosphorylated at S1524, active} [Nucleus] => BRCA1/CtIP (CTIP {phosphorylated at S372, phosphorylated at T847, phosphorylated at S267, ubiquitinated at BRCA1-dep}:BRCA1 {phosphorylated at S988, phosphorylated at S1387, phosphorylated at S1423, phosphorylated at S1497, phosphorylated at S1524, active}) [Nucleus] (association; The shift from C_NHEJ to HR is regulated by the CtIP and BRCA1. CDK1-dependent phosphorylation of CtIP regulates the shift:; PMID 19357644, 15485915)
- MRE11 [Nucleus] + RAD50 [Nucleus] + NBS1 {phosphorylated at S343} [Nucleus] => MRE11*/NBS*/RAD50 (MRE11 {active}:RAD50:NBS1 {phosphorylated at S343}) [Nucleus] (association; MRN complex: Double strand breaks sensor. MRN complex association is a first event after the DNA damage.; PMID 16531125, 17303408)
- TOPBP1 [Nucleus] + ATR {phosphorylated, active}:ATRIP [Nucleus] + CLSPN {phosphorylated} [Nucleus] + RAD17 {phosphorylated} [Nucleus] => TOPBP1:ATRIP:ATR {phosphorylated, active}:RAD17 {phosphorylated}:CLSPN {phosphorylated} [Nucleus] (association)
- CLSPN [Nucleus] => CLSPN {phosphorylated} [Nucleus] (catalysed by ATR {phosphorylated, active}:ATRIP [Nucleus])
- PARP1 {phosphorylated} [Nucleus] => PARP1 [Nucleus]
- PARP1 [Nucleus] => PARP1 {phosphorylated at Ser782, phosphorylated at Ser786, phosphorylated at Ser785} [Nucleus] (catalysed by CDK5 [Nucleus]; Triple phosphorylation by CDK5 inhibits PARP1; PMID 21922195)
- PARP2 {phosphorylated} [Nucleus] => PARP2 [Nucleus]
- HIPK2 [Nucleus] => HIPK2 {phosphorylated, active} [Nucleus]
- HIPK2 [Nucleus] => (degraded) (catalysed by SIAH {active} [Nucleus])
- CTBP [Nucleus] => CTBP {phosphorylated at S422} [Nucleus] (catalysed by HIPK2 {phosphorylated, active} [Nucleus], JNK {phosphorylated, active} [Nucleus]; PMID 19788416)
- JNK [Nucleus] => JNK {phosphorylated, active} [Nucleus] (catalysed by HIPK2 {phosphorylated, active} [Nucleus])
- CTIP [Nucleus] => CTIP {ubiquitinated} [Nucleus] (modulated by SIAH {active} [Nucleus]; PMID 14654780)
- CTIP {ubiquitinated} [Nucleus] => (degraded) (catalysed by SIAH {active} [Nucleus]; PMID 14654780)
- BRCA1 gene [Nucleus] => BRCA1 mRNA [Nucleus] (transcription; catalysed by BRIT1 [Nucleus], E2F1/BRIT1 (E2F1:BRIT1) [Nucleus]; p53 inhibits BRCA1 expression, this is a negative loop as response to the up-regulation and stabilization of p53 by BRCA1: BRIT1*/E2F1 complex activates BRCA1 and CHEK1 transcription during S-phase and G2/M checkpoints:; PMID 10884389, 12496474, 15220350, 18660752)
- CHEK1 gene [Nucleus] => CHEK1 mRNA [Nucleus] (transcription; catalysed by BRIT1 [Nucleus], E2F1/BRIT1 (E2F1:BRIT1) [Nucleus]; BRIT1*/E2F1 complex activates BRCA1 and CHEK1 transcription during S-phase and G2/M checkpoints:; PMID 15220350, 18660752, 20376879)
- BRCA1 mRNA [Nucleus] => BRCA1 [Nucleus] (translation)
- BRCA1 [Nucleus] => BRCA1 {phosphorylated at S308} [Nucleus] (catalysed by AURCA [Nucleus])
- BRCA1 [Nucleus] => BRCA1 {ubiquitinated} [Nucleus] (requires HSP90 [Nucleus]; HSP90 redirects BRCA1 to degradation, inhibits HR and G2/M chechpoint, increases sensitivity to cross-linking agents; PMID 22869732)
- BRCA1 {phosphorylated at S308} [Nucleus] + AURCA [Nucleus] => BRCA1 {phosphorylated at S308}:AURCA [Nucleus] (association)
- CHEK1 mRNA [Nucleus] => CHEK1 [Nucleus] (translation)
- p73 [Nucleus] => YAP1/p73 (p73 {phosphorylated at Y99, active}:YAP1 {phosphorylated}) [Nucleus] (catalysed by ITCH [Nucleus]; inhibited by YAP1 [Nucleus])
- PPP5C [Nucleus] + RAD17 [Nucleus] => PP5*/RAD17 (RAD17:PPP5C) [Nucleus] (association)
- PP5*/RAD17 (RAD17:PPP5C) [Nucleus] => PPP5C [Nucleus] + RAD17 [Nucleus] (dissociation)

Genes: ATM, MRE11, RBBP8, RAD50, H2AX, GADD45A, ATR, ATRIP, TOPBP1, RAD17, CDK1, TP73, YWHAQ, YWHAZ, YWHAE, YWHAB, SFN, YWHAG, YWHAH, CDC25C, BRCA1, RAD21, STAG1, STAG2, STAG3, CLSPN, SMC1A, SMC1B, SMC3, E2F1, MCPH1, CCNB1, MDC1, NBN, YAP1, PPP5C, CHEK1, HIPK2, MDM2, SIAH1, SIAH2, ITCH, CTBP1, CTBP2, MAPK8, MAPK9, MAPK10, DSN1, BRCA2, FANCD2, PPP2CA, PPP2CB, PTPA, PPP2R5C, PPP2R5D, PPP2R2B, PPP2R5A, PPP2R2A, PPP2R5E, PPP2R1B, PPP2R1A, PPP2R2C, PPP2R5B, PPP2R3A, PPP2R2D, PPP2R3B, ABL1, TP53, CHEK2, KAT2A, KAT2B, EP300, CREBBP, CREB3, CREB5, PARP1, HSP90AA1, HSP90AB1, HSP90AA2P, HSP90B1, PARP2, CDK5

Outcomes and processes: G2 phase, M phase

Map: DNA repair map: G2 M CHECKPOINT
Atlas of Cancer Signalling Network.
The G2-M DNA damage checkpoint is an important to remove all errors before initiating mitosis. Proteins that localize to sites of DNA damage in the G2 phase initiate a signaling cascade that regulates wee1 and cdc25 activity, therefore controlling mitotic entry via cdc2-cyclin B. PMID:18073536 PMID:18786381 PMID:17568790 PMID:18590585 ======== References ========